IL-33/ST2 pathway: therapeutic target and novel biomarker
The IL-33/ST2 pathway: therapeutic target and novel biomarker. Rahul Kakkar, et al. Nat Rev Drug Discov. ;7(10):827-840. PMC4277436, Figure 1

The myeloid differentiation factor 88 (MyD88)-dependent pathway of Toll-like receptor signalling involves Toll/Interleukin-1 receptor (TIR) dimerization between the receptor and the MyD88-adaptor-like protein (MAL). Recruitment of MyD88 and downstream activation of TNF receptor-associated factor 6 (TRAF6) via Interleukin-1 receptor-associated kinase (IRAK) proteins results in TRAF6-mediated activation of the inhibitor of nuclear factor-κB (NF-κB) kinase (IKK) complex and liberation of NF-κB from the complex. Free NF-κB is then able to bind DNA and act as a gene transcription regulator (reviewed in REF. ). IL-33 signalling appears to share many of these properties and events downstream of IL-33 stimulation may include phosphorylation of extracellular signal-regulated kinase (ERK) 1/2, p38 MAPK, JNKs as well as activation of NF-κB. It has been proposed that caspase-1-dependent cleavage of pro-IL-33, subsequent lysosomal navigation and fusion with the cell plasma membrane results in release of IL-33 into the interstitium as an active cytokine,. IL-33 binds to its receptor complex composed of ST2L (the transmembrane isoform of ST2) and the IL-1 receptor accessory protein IL-1RAcP. Subsequent sequestering of the adaptor proteins MyD88 and MAL results in modulation of IRAK mediated TRAF6 activation and subsequent mitogen-activated protein kinase (MAPK) and IKK/NF-κB activation,. The nature of this modulation of NF-κB activity by IL-33 is complex. In unstimulated cardiac myocytes and fibroblasts in vitro, exposure to IL-33 activates NF-κB. However, NF-κB activation via hypertrophic stimuli is attenuated by exposure to IL-33 (REF. ). Interestingly, although TRAF6 appears to be required for IL-33-mediated NF-κB activation and downstream induction of Th2 cytokines, IL-33-mediated ERK activation might be TRAF6 independent. Furthermore, IL-33 might activate the transcription factor AP-1 independently of its effects on NF-κB. Exactly where the pivotal points of IL-33 signal regulation reside along this pathway from IL-33 receptor activation to NF-κB activity modulation is still unclear. Even before IL-33 binds to its receptor, its action could be altered by the decoy receptor soluble ST2 (sST2). sST2 is a variant of the full-length ST2 gene lacking the transmembrane and cytoplasmic domains contained within the structure of the transmembrane isoform of the gene. sST2 in the extracellular environment might bind free IL-33, thereby effectively decreasing the concentration of IL-33 that is available for ST2L binding and reducing the biological effect of IL-33 (REF. ).

Automatic matches of the figure's words to Homo sapiens gene names (unchecked): MYD88, MAL, IL33, TRAF6
